Reaction: 3-hydroxy-(5Z)-dodecenoyl-CoA = Trans cis tetradeca 2 5 dienoyl CoA + H2O
Not balanced or not checked.

The same reaction in each source database:
- BiGG: H2O H2O + Trans cis tetradeca 2 5 dienoyl CoA = 3-hydroxy-(5Z)-dodecenoyl-CoA

Names: 3 hydroxyacyl CoA dehydratase 3 hydroxy 5Z tetradecenyl CoA

Source identifiers: BiGG ECOAH31
MetaNetX MNXR156105
